Nitrate reductase A complex
Organism: Escherichia coli K-12
Complex Portal accession: CPX-1974
Also called: Nar complex; NarGHI complex; dissimilatory nitrate reductase; cytoplasmic membrane-bound quinol-nitrate oxidoreductase
Assembly: Heterohexamer

Inducible nitrate reductase complex involved in electron transport during anaerobic respiration: electrons are passed from the formate dehydrogenase-N (Fdh-N) complex (CPX-1975) to the nitrate reductase complex via a quinone-quinol redox reaction. Within Nitrate redctase A, the distal heme molecule of NarI receives electrons from quinol (hydroquinone), passes them on to the proximal heme which passes it down a Fe-S cluster chain to the molybdopterin cofactor Mo-bisMGD where nitrate is reduced to nitrite. The collaboration of these two complexes contributes to the proton motive force: electrons are ultimately donated to Fdh-N by formate in the periplasm, transported to the cytoplasm and accepted by nitrate. Hydrogen ions are transported in the opposite direction: Quinone is reduced to quinol by cytoplasmic protons which are in turn released into the periplasm when quinol is oxidized to quinone. Expression of the thenarGHJI operon isinduced by nitrate.

Properties: Dimeric heterotrimer. MW = ~ 500 kD (hexamer). NarGHI is composed of a Mo-bisMGD-containing catalytic subunit NarG, a Fe-S cluster-containing electron transfer subunit NarH and a heme-containing membrane anchor subunit NarI. Quinol binds to the 'Q-Site' of the heme-containing NarI subunit and nitrate to the NarG-bound Mo-bisMGD cofactor. NarGH (NarG-NarH) forms the cytoplasmic part of the enzyme and is chaperoned to the transmembrane subunit NarI by NarJ (P0AF26). NarI anchors NarGH to the cytoplasmic side of the membrane.

Gene Ontology: ubiquinone binding (GO:0048039); electron carrier activity (GO:0009055); nitrate reductase activity (GO:0008940); NarGHI complex (GO:0044799); anaerobic electron transport chain (GO:0019645); nitrate metabolic process (GO:0042126); membrane (GO:0016020)

Components:
tri-mu-sulfido-mu3-sulfido-triiron (CHEBI:21137), 2 copies
heme (CHEBI:30413), 4 copies
tetra-mu3-sulfido-tetrairon (CHEBI:49883), 8 copies
Mo(=O)-bis(molybdopterin guanine dinucleotide)(4-) (CHEBI:60539), 2 copies
narG (Respiratory nitrate reductase 1 alpha chain, UniProt P09152), 2 copies
narH (Respiratory nitrate reductase 1 beta chain, UniProt P11349), 2 copies
narI (Respiratory nitrate reductase 1 gamma chain, UniProt P11350), 2 copies

EC: 1.7.5.1
Rhea reactions: RHEA:56144
PDB structures: 1Q16, 3egw, 1siw, 3ir7, 1y5l, 1y5i, 1y5n, 1y4z, 3ir6, 3ir5
Evidence: physical interaction evidence used in manual assertion (ECO:0000353); intact:EBI-1037008